# (3S)-3-hydroxy-D-aspartate hydro-lyase
KEGG reaction R13464

Equation
D-erythro-3-Hydroxyaspartate <=> Iminoaspartate + H2O

Compounds
- H2O (C00001, H2O)
- Iminoaspartate (C05840, C4H5NO4)
- D-erythro-3-Hydroxyaspartate (C19838, C4H7NO5)

Pathways
- Glyoxylate and dicarboxylate metabolism (map00630)
- Metabolic pathways (map01100)
- Microbial metabolism in diverse environments (map01120)

Enzymes
- (3S)-3-hydroxy-D-aspartate dehydratase (EC 4.2.1.184)

Orthologs
- (3S)-3-hydroxy-D-aspartate dehydratase (bhcB, K28180)

Comment
- beta-hydroxyaspartate dehydratase
